GINS complex (GINS complex [nucleoplasm])
Signalling relations curated in SPIKE. Organism: Homo sapiens.
Generated from Reactome GINS_complex__nucleoplasm_1

Complex with members: GINS2, GINS4, GINS1